Enzyme: STK4
Organism: Homo sapiens
Modification: phosphorylation
Protein name: Serine/threonine-protein kinase 4

Substrates and sites (the sources may list a subunit or partner of the modifying enzyme):
- ABL1: Thr735 [PhosphoSite, SIGNOR; PMID 18794806]; Thr754 [HPRD, PhosphoSite, phosphoELM]
- AURKB: Thr232 [HPRD, PhosphoSite, phosphoELM]
- BECN1: Thr108 [PhosphoSite, REACH, SIGNOR, Sparser; PMID 24141421, 24834848, 25132912, 26546165, 27218122, 28101515, 29632474, 30626284, 33082313, 34204202]
- FOXO1: Ser212 [PhosphoSite, REACH, SIGNOR, Sparser, dbPTM; PMID 18394876, 19221179, 19956688, 21320536, 22898666, 29896440, 33976536, 21245099]; Ser218 [PhosphoSite]; Ser234 [PhosphoSite]; Ser235 [PhosphoSite]
- FOXO3: Ser209 [PhosphoSite, REACH, SIGNOR, dbPTM; PMID 18394876, 22898666, 27769056, 28521392, 16751106]; Ser215 [PhosphoSite, REACH; PMID 28521392]; Ser231 [PhosphoSite, REACH; PMID 28521392]; Ser232 [PhosphoSite, REACH; PMID 28521392]; Ser243 [PhosphoSite]
- H2AX: Ser140 [HPRD, PhosphoSite, REACH, RLIMS-P, Sparser, phosphoELM; PMID 20921231, 22972376]
- H2BC11: Ser15 [dbPTM; PMID 12757711]
- H2BC12: Ser15 [dbPTM; PMID 12757711]
- H2BC12L: Ser15 [dbPTM; PMID 12757711]
- H2BC13: Ser15 [dbPTM; PMID 12757711]
- H2BC14: Ser15 [dbPTM; PMID 12757711]
- H2BC15: Ser15 [dbPTM; PMID 12757711]
- H2BC17: Ser15 [dbPTM; PMID 12757711]
- H2BC18: Ser15 [dbPTM; PMID 12757711]
- H2BC19P: Ser15 [dbPTM; PMID 12757711]
- H2BC20P: Ser15 [dbPTM; PMID 12757711]
- H2BC21: Ser15 [dbPTM; PMID 12757711]
- H2BC26: Ser15 [dbPTM; PMID 12757711]
- H2BC3: Ser15 [PhosphoNetworks, PhosphoSite, SIGNOR, dbPTM, phosphoELM; PMID 21212262, 12757711]
- H2BC5: Ser15 [dbPTM; PMID 12757711]
- H2BC6: Ser15 [dbPTM; PMID 12757711]
- H2BC9: Ser15 [dbPTM; PMID 12757711]
- IRF3: Thr75 [PhosphoSite, REACH, Sparser; PMID 29597279, 31225446, 32174922]; Thr253 [PhosphoSite, REACH, Sparser; PMID 29597279, 31225446, 32174922]
- ITGA2: Ser1180 [PhosphoSite]
- LATS1: Ser909 [SIGNOR; PMID 15688006]; Thr1079 [SIGNOR; PMID 15688006]
- LATS2: Ser872 [PhosphoSite, SIGNOR; PMID 21808241, 23431053]; Thr1041 [PhosphoSite, REACH, SIGNOR, Sparser; PMID 21808241, 23431053, 26898830]
- MAP1LC3B: Thr50 [PhosphoSite, Sparser; PMID 33577797]
- MOB1A: Thr12 [SIGNOR; PMID 21808241, 23431053]; Thr35 [SIGNOR; PMID 21808241, 23431053]
- MOB1B: Thr12 [PhosphoSite, SIGNOR, dbPTM; PMID 21808241, 23431053, 18328708]; Thr35 [PhosphoSite, SIGNOR, dbPTM; PMID 21808241, 23431053, 18328708]; Thr40 [HPRD, PhosphoSite]
- NR3C1: Thr562 [PhosphoSite]; Thr668 [PhosphoSite]; Ser682 [PhosphoSite]; Ser746 [PhosphoSite]
- PDX1: Thr11 [REACH, RLIMS-P, SIGNOR, Sparser; PMID 24633305]
- PIK3CA: Thr1061 [SIGNOR; PMID 38060450]
- PRDX1: Thr18 [PhosphoSite, SIGNOR; PMID 23386615]; Thr90 [PhosphoSite, SIGNOR, Sparser, phosphoELM; PMID 30678096, 23386615]; Thr183 [HPRD, PhosphoSite, SIGNOR, Sparser, phosphoELM; PMID 23985272, 23386615]
- STK38: Thr444 [HPRD, PhosphoSite, REACH, SIGNOR, Sparser, phosphoELM; PMID 19062280, 24747552]
- STK4: Thr177 [HPRD, KEA, PhosphoSite, SIGNOR; PMID 12223493, 18452278]; Thr183 [HPRD, KEA, PhosphoSite, RLIMS-P, SIGNOR, phosphoELM; PMID 12223493, 11805089, 15109305]; Thr187 [HPRD, KEA, SIGNOR; PMID 12223493]; Ser327 [HPRD, KEA, PhosphoSite, SIGNOR; PMID 12223493, 18691976]; Thr353 [PhosphoSite]; Thr367 [PhosphoSite]
- TNNI3: Thr31 [PhosphoSite, SIGNOR, dbPTM; PMID 18986304]; Thr51 [PhosphoSite, SIGNOR, dbPTM; PMID 18986304]; Thr129 [PhosphoSite, SIGNOR, dbPTM; PMID 18986304]; Thr143 [PhosphoSite, SIGNOR, dbPTM; PMID 18986304]
- UNC5B: Thr428 [PhosphoSite]